DEGs in PPAR signaling pathway
Panaxadiol saponins treatment caused the subtle variations in the global transcriptional state of Asiatic corn borer, Ostrinia furnacalis. Shuangli Liu, et al. J Ginseng Res. 2020 Jan;44(1):123-134. PMC7033338, F9

DEGs in PPAR signaling pathway. Genes in green box represent downregulated genes, and genes in red box represent upregulated genes.
